Relations between molecules in a Homo sapiens pathway from NCI Pathway Interaction Database.
The pairs below are inferred automatically from reactions and complexes. Any citations are for those, not for the pair itself.

GTP affects MAP2K4 [PMID 7600582, 7992057, 8910292, 9305638, 9889102, 10385525 and 10 more]; MAPK8 [PMID 7600581, 7600582, 7652575, 8805275, 8878481, 8910292 and 43 more]; PIK3CA [PMID 1375946, 1381348, 1655887, 1718989, 7499247, 7509794 and 56 more]; PIK3R1 [PMID 1375946, 1381348, 1655887, 1718989, 7499247, 7509794 and 62 more].
sphingosine 1-phosphate affects MAPK8 [PMID 7600581, 7600582, 7652575, 8805275, 8910292, 9108083 and 18 more]; RAC1 [PMID 7627555, 9808620, 9854026, 9860979, 10640397, 10727406 and 50 more].
Each of BLK, FGR, HCK, LYN, PTPN13 changes the state of EPHB1, EPHB2 [PMID 11983165].
DNM1 changes the state of EFNB1 [PMID 15351694].
EFNB1 changes the state of MAP3K7 [PMID 12709432]; PIK3CA, PIK3R1 [PMID 7629060, 8034624, 9403696, 10428027, 12393431, 14500293 and 2 more]; RAC1 [PMID 7627555, 9808620, 9860979, 10727406, 10930450, 11257116 and 44 more].
Each of EFNB2, EPHB4 changes the state of PIK3CA, PIK3R1 [PMID 7629060, 8034624, 9403696, 10428027, 12393431, 14500293 and 2 more]; RAC1 [PMID 7627555, 9808620, 9860979, 10727406, 11257116, 11335711 and 39 more].
Each of EPHB1, EPHB2 changes the state of MAP3K7 [PMID 12709432]; PIK3CA, PIK3R1 [PMID 7629060, 8034624, 9403696, 10428027, 12393431, 14500293 and 2 more]; RAC1 [PMID 7627555, 9808620, 9860979, 10727406, 11257116, 11335711 and 40 more].
FYN changes the state of EFNB1 [PMID 11466320, 11983165]; EPHB1, EPHB2 [PMID 11983165]; RAC1 [PMID 1374684, 1381348, 2466336, 2833705, 7479768, 7543144 and 293 more].
LCK changes the state of EPHB1, EPHB2 [PMID 11983165]; PIK3CA [PMID 1652056, 7544353, 7629060, 7982920, 8034624, 8034711 and 38 more]; PIK3R1 [PMID 7629060, 8034624, 8397196, 9403696, 10428027, 12393431 and 3 more]; RAC1 [PMID 1374684, 1381348, 1652056, 2466336, 2833705, 7543144 and 207 more].
MAP2K4 changes the state of MAPK8 [PMID 7600581, 7600582, 7652575, 7839144, 7992057, 8137421 and 302 more].
PIK3CA changes the state of RAC1 [PMID 1374684, 1381348, 1652056, 2466336, 2833705, 7543144 and 277 more].
PIK3R1 changes the state of RAC1 [PMID 1372019, 1374684, 1381348, 1652056, 2466336, 2833705 and 351 more].
RAC1 changes the state of MAP2K4 [PMID 7600582, 7992057, 8910292, 9305638, 9889102, 10385525 and 10 more]; MAPK8 [PMID 7600581, 7600582, 7652575, 8805275, 8878481, 8910292 and 50 more].
SRC changes the state of EFNB1 [PMID 11466320, 11983165]; EPHB1, EPHB2 [PMID 11983165]; RAC1 [PMID 1374684, 1381348, 1652056, 2466336, 2833705, 7479768 and 323 more].
TIAM1 changes the state of RAC1 [PMID 7479768, 7627555, 7721814, 7753201, 7980444, 8276860 and 220 more].
YES1 changes the state of EPHB1, EPHB2 [PMID 11983165]; RAC1 [PMID 1374684, 1381348, 2466336, 2833705, 7543144, 7624799 and 180 more].
Each of BLK, FGR, FYN, HCK, LCK, YES1 controls phosphorylation of EFNB1 [PMID 11983165].
Each of EFNB1, EPHB1 controls phosphorylation of BLK, FGR, FYN, HCK, LCK, LYN, SRC, YES1 [PMID 11983165].
EPHB2 controls phosphorylation of BLK, FGR, FYN, HCK, LCK, LYN, YES1 [PMID 11983165]; SRC [PMID 2136766, 7578094, 9271228, 10958798, 11278940, 11304462 and 365 more].
Each of LYN, SRC controls phosphorylation of EFNB1 [PMID 11983165]; MAPK8 [PMID 7600581, 7600582, 7652575, 8805275, 8910292, 9108083 and 18 more].
MAP2K4 controls phosphorylation of MAPK8 [PMID 7600581, 7600582, 7652575, 7839144, 7992057, 8137421 and 301 more].
MAP3K7 controls phosphorylation of MAP2K4 [PMID 7600582, 7992057, 8533096, 8631303, 8910292, 9305638 and 19 more].
PTPN13 controls phosphorylation of BLK, EFNB1, FGR, FYN, HCK, LCK, LYN, SRC, YES1 [PMID 11983165].
RAC1 controls phosphorylation of MAP2K4 [PMID 7600582, 7992057, 8910292, 9305638, 9889102, 10385525 and 8 more]; MAPK8 [PMID 7600581, 7600582, 7652575, 8805275, 8878481, 8910292 and 50 more].
DNM1 controls transport of EFNB1 [PMID 15351694].
PTPN13 controls transport of EFNB1, EPHB1, EPHB2 [PMID 11983165].
Found in complexes with one another: BLK, EFNB1, EPHB1.
Found in complexes with one another: EFNB1, EPHB2, FGR.
Found in complexes with one another: EFNB1, EPHB1, FYN.
Found in complexes with one another: EFNB1, EPHB1, HCK.
Found in complexes with one another: EFNB1, EPHB1, LCK.
Found in complexes with one another: EFNB1, EPHB1, LYN.
Found in complexes with one another: EFNB1, EPHB1, NCK2.
Found in complexes with one another: EFNB1, EPHB1, RGS3.
Found in complexes with one another: EFNB1, EPHB1, SRC.
Found in complexes with one another: EFNB1, EPHB1, TIAM1 [PMID 14988728].
Found in complexes with one another: EFNB1, EPHB1, YES1.
Found in complexes with one another: EPHB1, FGR.
Found in complexes with one another: EFNB2, EPHB1.
Found in complexes with one another: BLK, EPHB2.
Found in complexes with one another: EPHB2, FYN.
Found in complexes with one another: EPHB2, HCK.
Found in complexes with one another: EPHB2, LCK.
Found in complexes with one another: EPHB2, LYN.
Found in complexes with one another: EPHB2, NCK2.
Found in complexes with one another: EPHB2, RGS3.
Found in complexes with one another: EPHB2, SRC.
Found in complexes with one another: EPHB2, TIAM1.
Found in complexes with one another: EPHB2, YES1.
Found in complexes with one another: EFNB2, EPHB2.
Found in complexes with one another: EFNB2, EPHB4.
Found in complexes with one another: ITGA2B, ITGB3 [PMID 8132607, 8663236, 9030514, 9169439, 10429193, 10684262 and 5 more].
Found in complexes with one another: PIK3CA, PIK3R1 [PMID 10372961, 10508235, 11114738, 13678960, 14681455, 15689573 and 7 more].

Genes (26): BLK, DNM1, EFNB1, EFNB2, EPHB1, EPHB2, EPHB4, FGR, FYN, HCK, ITGA2B, ITGB3, LCK, LYN, MAP2K4, MAP3K7, MAPK8, NCK2, PIK3CA, PIK3R1, PTPN13, RAC1, RGS3, SRC, TIAM1, YES1
Small molecules (2): GTP; sphingosine 1-phosphate

Pathway: Ephrin B reverse signaling